Pathway figure: Innovations in Evaluating Statin Benefit and Efficacy in Staphylococcus aureus Intracellular Infection Management
Paper: PMC9657138
